C8y-C8y:N1a+*-*+O5x:N4x+N5x-N4x+N5x; N5x-N4x:*-*:C8x+C8y-C8x+C8y
KEGG reaction class RC00786 (atom-type changes at the reaction centre, the different atoms and the matched atoms)

[Substrate-product pairs]
- Pterin / 2,4-Dihydroxypteridine

[Reactions]
- Pterin + H2O <=> 2,4-Dihydroxypteridine + Ammonia (R02815)
